TPP regulon
Caulobacter sp. K31, RegPrecise 3

Biological process: Thiamine biosynthesis
Effector: Thiamine pyrophosphate
Regulator family: RF00059
Regulog: TPP - Caulobacterales
Regulator type: RNA regulatory element
Size: 1 genes in 1 operons
Method: comparative genomics reconstruction; positions are relative to the first gene's start codon

Regulated operons:
- thiC. Element: GTTCACCGGGGGGCC... at -175 (score 59.1). Genes: thiC (Caul_3175): Thiamin biosynthesis protein ThiC.
